# Lanosterol biosynthesis pathway
Organism: Homo sapiens
Source: scConnect, family

Members (15):
- ACAT1, ACAT2, FDFT1, FDPS, GGPS1, HMGCR, HMGCS1, HMGCS2, IDI1, IDI2, LSS, MVD, MVK, PMVK, SQLE